Candidate Homo sapiens genes, from OCR of the figure and alias matching: ACY1, CD36, CPT2

Caption: An overview of myocardial energy substrate utilization. Fatty acids and glucose are the major substrates used for ATP generation. The pyruvate generated from glycolysis is metabolised within the mitochondria to produce the majority of carbohydrate-derived ATP while fatty acids undergo β-oxidation. The majority of myocardial ATP originates from the mitochondria via the Krebs Cycle. A preferential increase of activity in one pathway over the other can result in imbalances in substrate uptake and utilization by the mitochondria[]. GLUT 1: Glucose Transporter 1; GLUT 4: Glucose Transporter 4; FATP: Fatty Acid Transport Protein; CAC: Citric Acid Cycle; ATP: Adenosine Triphosphate; CPT-1: Carnitine palmitoyltransferase-1; CPT-2: Carnitine palmitoyltransferase-2.
Paper: Diabetic cardiomyopathy: Pathophysiology, theories and evidence to date. Lavanya Athithan, et al. World J Diabetes. 2019 Oct 15;10(10):490-510. PMC6801309, F1
Pathway figure: An overview of myocardial energy substrate utilization
